Relations of Homo sapiens RNVU1-31 in Comparative Toxicogenomics Database, through Pathway Commons

RNVU1-31 is affected by aristolochic acid A [PMID 33212167].